ZDB-PUB-171029-6
Organism: Danio rerio
Type: Gene Ontology causal activity model

Activities:
1. activity of mib1 [PMID 29078376]
   is causally upstream of or within posterior lateral line neuromast primordium migration [PMID 29078376]

2. activity of ctnnd1 [PMID 29078376]
   is causally upstream of or within posterior lateral line neuromast primordium migration [PMID 29078376]

Gene products: ctnnd1, mib1